Pathway figure: Characterization of the Metabolome of Breast Tissues from Non-Hispanic Black and Non-Hispanic White Women Reveals Correlations between Microbial Dysbiosis and Enhanced Lipid Metabolism Pathways in Triple-Negative Breast Tumors
Paper: Characterization of the Metabolome of Breast Tissues from Non-Hispanic Black and Non-Hispanic White Women Reveals Correlations between Microbial Dysbiosis and Enhanced Lipid Metabolism Pathways in Triple-Negative Breast Tumors. Alana Smith, et al. Cancers (Basel). 2022 Sep;14(17):4075. PMC9454857, F2

Caption: Tryptophan metabolism pathway alterations in breast tumor tissues compared to normal breast tissues. Log-scale differences in the major Trp metabolites in normal and breast tumor tissues are shown in the scatter plot graphs. The Trp metabolism pathway begins with the rate-limiting inflammatory cytokines, IDO and TDO, which involves cleaving Trp by indoleamine 2,3-dioxygenase (IDO1/IDO2) or tryptophan 2,3-dioxygenase 2 (TDO2) to form N-formylkynurenine. N-formylkynurenine is further metabolized by enzymes to kynurenine. The byproducts of Trp with microbiome metabolic origin or contribution, indoleproprionate (IPA) and indoxyl sulfate, are indicated by the dotted line. * p < 0.05, *** p < 0.0005, **** p < 0.0001 is considered statistically significant.
